m7G(5')pppAm (cpd11981) in ModelSEED biochemistry

formula C22H29N10O17P3, charge -2, mass 1188.0; SMILES COC1C(O)[C@@H](COP(=O)([O-])OP(=O)([O-])OP(=O)([O-])OC[C@H]2O[C@@H](n3c[n+](C)c4c(=O)[nH]c(N)nc43)C(O)C2O)O[C@H]1n1cnc2c(N)ncnc21; InChIKey UFVBPMPLSKDIFV-YJRKASINSA-L

KEGG C01972; MetaCyc CPD-8628

Consumed in:
- S-Adenosyl-L-methionine + m7G(5')pppAm <=> S-Adenosyl-homocysteine + H+ + m7G(5')pppm6Am (mRNA containing an N6,2'-O-dimethyladenosine cap) (rxn06484, EC 2.1.1.62)
- S-Adenosyl-L-methionine + m7G(5')pppAm <=> S-Adenosyl-homocysteine + H+ + m7G(5')pppm6Am (rxn17425, EC 2.1.1.62)